Curated chemical-gene interactions, Comparative Toxicogenomics Database
Organism: organism not stated

Effects on cell and tissue processes:
- the compound inhibits the reaction [Pseudechis venom results in decreased blood coagulation], in Plasma (PMID 35788045)

Compound: prinomastat (MeSH C113282)
